Possible Homo sapiens genes, matched automatically to the figure's text: SELPLG, FGG, FGB, SELP, SELL, GP6, FGA, SELE, ICAM1

Caption: Model of anti-GBM antibody-induced recruitment of platelets and neutrophils. Diagram of hypothesized mechanism by which platelets and neutrophils are recruited to the glomerulus in response to anti-GBM antibody. A: Following deposition of anti-GBM antibody, platelets adhere to the glomerular capillary in a GPVI-dependent fashion. This leads to activation of platelet αIIbβ3 integrin. Fibrinogen is also deposited in the glomerular microvasculature in a partially ICAM-1-dependent fashion. Platelet adhesion is then stabilized via an αIIbβ3-dependent interaction, using fibrinogen as one potential ligand. Platelets are further activated by an apyrase sensitive mechanism, presumably ADP, resulting in platelet P-selectin up-regulation. B: Neutrophils subsequently adhere in glomerular capillaries via interaction with platelet P-selectin, and additionally via β2 integrin-dependent adhesion, potentially with ICAM-1. Additional platelets accumulate in the glomerular microvasculature via interaction with adherent neutrophils.
Paper: Platelet Recruitment to the Inflamed Glomerulus Occurs via an αIIbβ3/GPVI-Dependent Pathway. Sapna Devi, et al. Am J Pathol. 2010 Sep;177(3):1131-1142. PMC2928948, F10
Pathway figure: Model of anti-GBM antibody-induced recruitment of platelets and neutrophils
